Nutsch2005_phototaxis_noncyc_attractant_light (BioModels MODEL0403988150) (part 2 of 6)

Publication: PMID 17708428

A quantitative model of the switch cycle of an archaeal flagellar motor and its sensory control, Nutsch et al, Biophys. J. 2005 ( 16192281 ) and del Rosario et al, IET Syst. Biol. 2007 ( 17708428 ). This is the non-cyclic model for spontaneous simulations used in creating Figure 5C of del Rosario 2007. The value plotted in the figure is ks*A_43(t)/max(ks*A_43(t)), where ks is a model parameter. In the figure, the asymmetric model with 10% and 50% increase in parameter R_cw are compared with data for spontaneous, repellent and attractant stimuli.
There are 5 SBML models provided:
spontaneous simulations (all light parameters Iuv, Ibl and Ior are zero)
repellent dark (sensor via SRII but with Ibl = 0)
repellent light (sensor via SRII)
attractant dark (sensor via SRI but with Iuv=Ior=0)
attractant light (sensor via SRI)
The 5 SBML files are "symmetric" models since the parameters in the clockwise and counter-clockwise directions are equal. For the asymmetric simulations in Figure 5c, parameter R_cw must be increased 10% and 50%.
We provide the following Matlab code to plot figure 5c using the Systems Biology Toolbox:
---- begining of Matlab code
myodeoptions = odeset('AbsTol', 1e-10, 'RelTol', 1e-8);
dark1 = linspace(0, 2, 1000);
lighton = linspace(2, 2+0.02, 100);
dark2 = linspace(2+0.02, 60, 1000);
%for spontaneous, no need to separate since all dark
tspan = [dark1,lighton(2:end),dark2(2:end)];
sbmodspont = SBmodel('Nutsch2005_phototaxis_noncyc_spont.xml');
sbmodrepdark = SBmodel('Nutsch2005_phototaxis_noncyc_rep_dark.xml');
sbmodreplight = SBmodel('Nutsch2005_phototaxis_noncyc_rep_light.xml');
sbmodattdark = SBmodel('Nutsch2005_phototaxis_noncyc_att_dark.xml');
sbmodattlight = SBmodel('Nutsch2005_phototaxis_noncyc_att_light.xml');
R_cw_nominal = SBparameters(sbmodspont, 'R_cw');
R_cw_10inc = R_cw_nominal + 0.1*R_cw_nominal;
R_cw_50inc = R_cw_nominal + 0.5*R_cw_nominal;
sbmodspont10 = SBparameters(sbmodspont, 'R_cw', R_cw_10inc);
sbmodspont50 = SBparameters(sbmodspont, 'R_cw', R_cw_50inc);
clear sbmodspont
sbmodrepdark10 = SBparameters(sbmodrepdark, 'R_cw', R_cw_10inc);
sbmodreplight10 = SBparameters(sbmodreplight, 'R_cw', R_cw_10inc);
sbmodrepdark50 = SBparameters(sbmodrepdark, 'R_cw', R_cw_50inc);
sbmodreplight50 = SBparameters(sbmodreplight, 'R_cw', R_cw_50inc);
clear sbmodrepdark sbmodreplight
sbmodattdark10 = SBparameters(sbmodattdark, 'R_cw', R_cw_10inc);
sbmodattlight10 = SBparameters(sbmodattlight, 'R_cw', R_cw_10inc);
sbmodattdark50 = SBparameters(sbmodattdark, 'R_cw', R_cw_50inc);
sbmodattlight50 = SBparameters(sbmodattlight, 'R_cw', R_cw_50inc);
clear sbmodattdark sbmodattlight
%Asymmetric Spontaneous Simulations, 10% increase in parameter R_cw
sboutput_spont_Rcw10 = SBsimulate(sbmodspont10, 'ode15s', tspan, [], myodeoptions);
%Asymmetric Spontaneous Simulations, 50% increase in parameter R_cw
sboutput_spont_Rcw50 = SBsimulate(sbmodspont50, 'ode15s', tspan, [], myodeoptions);
%Asymmetric Repellent Simulations, 10% increase in parameter R_cw
sboutput_rep_dark1_Rcw10 = SBsimulate(sbmodrepdark10, 'ode15s', dark1, [], myodeoptions);
initcondafterdark1 = sboutput_rep_dark1_Rcw10.statevalues(end,:);
sboutput_rep_light_Rcw10 = SBsimulate(sbmodreplight10, 'ode15s', lighton, initcondafterdark1, myodeoptions);
initcondafterlight = sboutput_rep_light_Rcw10.statevalues(end,:);
sboutput_rep_dark2_Rcw10 = SBsimulate(sbmodrepdark10, 'ode15s', dark2, initcondafterlight, myodeoptions);
%Asymmetric Repellent Simulations, 50% increase in parmaeter R_cw
sboutput_rep_dark1_Rcw50 = SBsimulate(sbmodrepdark50, 'ode15s', dark1, [], myodeoptions);
initcondafterdark1 = sboutput_rep_dark1_Rcw50.statevalues(end,:);
sboutput_rep_light_Rcw50 = SBsimulate(sbmodreplight50, 'ode15s', lighton, initcondafterdark1, myodeoptions);
initcondafterlight = sboutput_rep_light_Rcw50.statevalues(end,:);
sboutput_rep_dark2_Rcw50 = SBsimulate(sbmodrepdark50, 'ode15s', dark2, initcondafterlight, myodeoptions);
%Asymmetric Attractant Simulations, 10% increase in parameter R_cw
sboutput_att_dark1_Rcw10 = SBsimulate(sbmodattdark10, 'ode15s', dark1, [], myodeoptions);
initcondafterdark1 = sboutput_att_dark1_Rcw10.statevalues(end,:);
sboutput_att_light_Rcw10 = SBsimulate(sbmodattlight10, 'ode15s', lighton, initcondafterdark1, myodeoptions);
initcondafterlight = sboutput_att_light_Rcw10.statevalues(end,:);
sboutput_att_dark2_Rcw10 = SBsimulate(sbmodattdark10, 'ode15s', dark2, initcondafterlight, myodeoptions);
%Asymmetric Attractant Simulations, 50% increase in parameter R_cw
sboutput_att_dark1_Rcw50 = SBsimulate(sbmodattdark50, 'ode15s', dark1, [], myodeoptions);
initcondafterdark1 = sboutput_att_dark1_Rcw50.statevalues(end,:);
sboutput_att_light_Rcw50 = SBsimulate(sbmodattlight50, 'ode15s', lighton, initcondafterdark1, myodeoptions);
initcondafterlight = sboutput_att_light_Rcw50.statevalues(end,:);
sboutput_att_dark2_Rcw50 = SBsimulate(sbmodattdark50, 'ode15s', dark2, initcondafterlight, myodeoptions);
A44cwindex = stateindexSB(sbmodspont10, 'A_cw43');
A44ccwindex = stateindexSB(sbmodspont10, 'A_ccw43');
ks_cw = SBparameters(sbmodspont10, 'ks_cw');
ks_cc = SBparameters(sbmodspont10, 'ks_cc');
yfig5cspontRcw10 = (sboutput_spont_Rcw10.statevalues(:, A44cwindex)*ks_cw + sboutput_spont_Rcw10.statevalues(:, A44ccwindex)*ks_cc) / ...
max(sboutput_spont_Rcw10.statevalues(:, A44cwindex)*ks_cw + sboutput_spont_Rcw10.statevalues(:, A44ccwindex)*ks_cc);
yfig5cspontRcw50 = (sboutput_spont_Rcw50.statevalues(:, A44cwindex)*ks_cw + sboutput_spont_Rcw50.statevalues(:, A44ccwindex)*ks_cc) / ...
max(sboutput_spont_Rcw50.statevalues(:, A44cwindex)*ks_cw + sboutput_spont_Rcw50.statevalues(:, A44ccwindex)*ks_cc);
A44cwindex = stateindexSB(sbmodrepdark10, 'A_cw43');
A44ccwindex = stateindexSB(sbmodrepdark10, 'A_ccw43');
ks_cw = SBparameters(sbmodrepdark10, 'ks_cw');
ks_cc = SBparameters(sbmodrepdark10, 'ks_cc');
tfig5crepRcw10 = [sboutput_rep_dark1_Rcw10.time(:)', sboutput_rep_light_Rcw10.time(:)', sboutput_rep_dark2_Rcw10.time(:)'];
A44cwrepRcw10 = [sboutput_rep_dark1_Rcw10.statevalues(:, A44cwindex);
sboutput_rep_light_Rcw10.statevalues(:, A44cwindex);
sboutput_rep_dark2_Rcw10.statevalues(:, A44cwindex)];
A44ccwrepRcw10 = [sboutput_rep_dark1_Rcw10.statevalues(:, A44ccwindex);
sboutput_rep_light_Rcw10.statevalues(:, A44ccwindex);
sboutput_rep_dark2_Rcw10.statevalues(:, A44ccwindex)];
yfig5crepRcw10 = (A44cwrepRcw10*ks_cw + A44ccwrepRcw10*ks_cc) / ...
max(A44cwrepRcw10*ks_cw + A44ccwrepRcw10*ks_cc);
tfig5crepRcw50 = [sboutput_rep_dark1_Rcw50.time(:)', sboutput_rep_light_Rcw50.time(:)', sboutput_rep_dark2_Rcw50.time(:)'];
A44cwrepRcw50 = [sboutput_rep_dark1_Rcw50.statevalues(:, A44cwindex);
sboutput_rep_light_Rcw50.statevalues(:, A44cwindex);
sboutput_rep_dark2_Rcw50.statevalues(:, A44cwindex)];
A44ccwrepRcw50 = [sboutput_rep_dark1_Rcw50.statevalues(:, A44ccwindex);
sboutput_rep_light_Rcw50.statevalues(:, A44ccwindex);
sboutput_rep_dark2_Rcw50.statevalues(:, A44ccwindex)];
yfig5crepRcw50 = (A44cwrepRcw50*ks_cw + A44ccwrepRcw50*ks_cc) / ...
max(A44cwrepRcw50*ks_cw + A44ccwrepRcw50*ks_cc);
A44cwindex = stateindexSB(sbmodattdark10, 'A_cw43');
A44ccwindex = stateindexSB(sbmodattdark10, 'A_ccw43');
ks_cw = SBparameters(sbmodattdark10, 'ks_cw');
ks_cc = SBparameters(sbmodattdark10, 'ks_cc');
tfig5cattRcw10 = [sboutput_att_dark1_Rcw10.time(:)', sboutput_att_light_Rcw10.time(:)', sboutput_att_dark2_Rcw10.time(:)'];
A44cwattRcw10 = [sboutput_att_dark1_Rcw10.statevalues(:, A44cwindex);
sboutput_att_light_Rcw10.statevalues(:, A44cwindex);
sboutput_att_dark2_Rcw10.statevalues(:, A44cwindex)];
A44ccwattRcw10 = [sboutput_att_dark1_Rcw10.statevalues(:, A44ccwindex);
sboutput_att_light_Rcw10.statevalues(:, A44ccwindex);
sboutput_att_dark2_Rcw10.statevalues(:, A44ccwindex)];
yfig5cattRcw10 = (A44cwattRcw10*ks_cw + A44ccwattRcw10*ks_cc) / ...
max(A44cwattRcw10*ks_cw + A44ccwattRcw10*ks_cc);
tfig5cattRcw50 = [sboutput_att_dark1_Rcw50.time(:)', sboutput_att_light_Rcw50.time(:)', sboutput_att_dark2_Rcw50.time(:)'];
A44cwattRcw50 = [sboutput_att_dark1_Rcw50.statevalues(:, A44cwindex);
sboutput_att_light_Rcw50.statevalues(:, A44cwindex);
sboutput_att_dark2_Rcw50.statevalues(:, A44cwindex)];
A44ccwattRcw50 = [sboutput_att_dark1_Rcw50.statevalues(:, A44ccwindex);
sboutput_att_light_Rcw50.statevalues(:, A44ccwindex);
sboutput_att_dark2_Rcw50.statevalues(:, A44ccwindex)];
yfig5cattRcw50 = (A44cwattRcw50*ks_cw + A44ccwattRcw50*ks_cc) / ...
max(A44cwattRcw50*ks_cw + A44ccwattRcw50*ks_cc);
figure
plot(tfig5crepRcw10, yfig5crepRcw10, 'y', 'linewidth', 2)
hold on
plot(tfig5crepRcw50, yfig5crepRcw50, 'k')
legend('R_{cw} increased 10%', 'R_{cw} increased 50%')
plot(sboutput_spont_Rcw10.time, yfig5cspontRcw10, 'y', 'linewidth', 2)
plot(sboutput_spont_Rcw50.time, yfig5cspontRcw50, 'k')
plot(tfig5cattRcw10, yfig5cattRcw10, 'y', 'linewidth', 2)
plot(tfig5cattRcw50, yfig5cattRcw50, 'k')
grid on
myaxis = axis; axis([0 60 0 1.2])
text(1, 1.1, 'repellent'); text(10, 1.1, 'spontaneous'); text(25, 1.1, 'attractant')
xlabel('time, s'); y

73. R_cw36ass: R_cw36 => R_cw37
   modifier: CheYP_cw (raises the rate)
   rate = CheYP_cw * R_cw36 * (44 - 36) * kassR_cw
   with kassR_cw = 0.5341
74. R_ccw36ass: R_ccw36 => R_ccw37
   modifier: CheYP_ccw (raises the rate)
   rate = CheYP_ccw * R_ccw36 * (44 - 36) * kassR_cc
   with kassR_cc = 0.5341
75. R_cw37ass: R_cw37 => R_cw38
   modifier: CheYP_cw (raises the rate)
   rate = CheYP_cw * R_cw37 * (44 - 37) * kassR_cw
   with kassR_cw = 0.5341
76. R_ccw37ass: R_ccw37 => R_ccw38
   modifier: CheYP_ccw (raises the rate)
   rate = CheYP_ccw * R_ccw37 * (44 - 37) * kassR_cc
   with kassR_cc = 0.5341
77. R_cw38ass: R_cw38 => R_cw39
   modifier: CheYP_cw (raises the rate)
   rate = CheYP_cw * R_cw38 * (44 - 38) * kassR_cw
   with kassR_cw = 0.5341
78. R_ccw38ass: R_ccw38 => R_ccw39
   modifier: CheYP_ccw (raises the rate)
   rate = CheYP_ccw * R_ccw38 * (44 - 38) * kassR_cc
   with kassR_cc = 0.5341
79. R_cw39ass: R_cw39 => R_cw40
   modifier: CheYP_cw (raises the rate)
   rate = CheYP_cw * R_cw39 * (44 - 39) * kassR_cw
   with kassR_cw = 0.5341
80. R_ccw39ass: R_ccw39 => R_ccw40
   modifier: CheYP_ccw (raises the rate)
   rate = CheYP_ccw * R_ccw39 * (44 - 39) * kassR_cc
   with kassR_cc = 0.5341
81. R_cw40ass: R_cw40 => R_cw41
   modifier: CheYP_cw (raises the rate)
   rate = CheYP_cw * R_cw40 * (44 - 40) * kassR_cw
   with kassR_cw = 0.5341
82. R_ccw40ass: R_ccw40 => R_ccw41
   modifier: CheYP_ccw (raises the rate)
   rate = CheYP_ccw * R_ccw40 * (44 - 40) * kassR_cc
   with kassR_cc = 0.5341
83. R_cw41ass: R_cw41 => R_cw42
   modifier: CheYP_cw (raises the rate)
   rate = CheYP_cw * R_cw41 * (44 - 41) * kassR_cw
   with kassR_cw = 0.5341
84. R_ccw41ass: R_ccw41 => R_ccw42
   modifier: CheYP_ccw (raises the rate)
   rate = CheYP_ccw * R_ccw41 * (44 - 41) * kassR_cc
   with kassR_cc = 0.5341
85. R_cw42ass: R_cw42 => R_cw43
   modifier: CheYP_cw (raises the rate)
   rate = CheYP_cw * R_cw42 * (44 - 42) * kassR_cw
   with kassR_cw = 0.5341
86. R_ccw42ass: R_ccw42 => R_ccw43
   modifier: CheYP_ccw (raises the rate)
   rate = CheYP_ccw * R_ccw42 * (44 - 42) * kassR_cc
   with kassR_cc = 0.5341
87. R_cw43ass: R_cw43 => R_cw44
   modifier: CheYP_cw (raises the rate)
   rate = CheYP_cw * R_cw43 * (44 - 43) * kassR_cw
   with kassR_cw = 0.5341
88. R_ccw43ass: R_ccw43 => R_ccw44
   modifier: CheYP_ccw (raises the rate)
   rate = CheYP_ccw * R_ccw43 * (44 - 43) * kassR_cc
   with kassR_cc = 0.5341
89. R_cw1diss: R_cw1 => R_cw0
   rate = R_cw1 * 1 * kdissR_cw
   with kdissR_cw = 0.9314
90. R_ccw1diss: R_ccw1 => R_ccw0
   rate = R_ccw1 * 1 * kdissR_cc
   with kdissR_cc = 0.9314
91. R_cw2diss: R_cw2 => R_cw1
   rate = R_cw2 * 2 * kdissR_cw
   with kdissR_cw = 0.9314
92. R_ccw2diss: R_ccw2 => R_ccw1
   rate = R_ccw2 * 2 * kdissR_cc
   with kdissR_cc = 0.9314
93. R_cw3diss: R_cw3 => R_cw2
   rate = R_cw3 * 3 * kdissR_cw
   with kdissR_cw = 0.9314
94. R_ccw3diss: R_ccw3 => R_ccw2
   rate = R_ccw3 * 3 * kdissR_cc
   with kdissR_cc = 0.9314
95. R_cw4diss: R_cw4 => R_cw3
   rate = R_cw4 * 4 * kdissR_cw
   with kdissR_cw = 0.9314
96. R_ccw4diss: R_ccw4 => R_ccw3
   rate = R_ccw4 * 4 * kdissR_cc
   with kdissR_cc = 0.9314
97. R_cw5diss: R_cw5 => R_cw4
   rate = R_cw5 * 5 * kdissR_cw
   with kdissR_cw = 0.9314
98. R_ccw5diss: R_ccw5 => R_ccw4
   rate = R_ccw5 * 5 * kdissR_cc
   with kdissR_cc = 0.9314
99. R_cw6diss: R_cw6 => R_cw5
   rate = R_cw6 * 6 * kdissR_cw
   with kdissR_cw = 0.9314
100. R_ccw6diss: R_ccw6 => R_ccw5
   rate = R_ccw6 * 6 * kdissR_cc
   with kdissR_cc = 0.9314
101. R_cw7diss: R_cw7 => R_cw6
   rate = R_cw7 * 7 * kdissR_cw
   with kdissR_cw = 0.9314
102. R_ccw7diss: R_ccw7 => R_ccw6
   rate = R_ccw7 * 7 * kdissR_cc
   with kdissR_cc = 0.9314
103. R_cw8diss: R_cw8 => R_cw7
   rate = R_cw8 * 8 * kdissR_cw
   with kdissR_cw = 0.9314
104. R_ccw8diss: R_ccw8 => R_ccw7
   rate = R_ccw8 * 8 * kdissR_cc
   with kdissR_cc = 0.9314
105. R_cw9diss: R_cw9 => R_cw8
   rate = R_cw9 * 9 * kdissR_cw
   with kdissR_cw = 0.9314
106. R_ccw9diss: R_ccw9 => R_ccw8
   rate = R_ccw9 * 9 * kdissR_cc
   with kdissR_cc = 0.9314
107. R_cw10diss: R_cw10 => R_cw9
   rate = R_cw10 * 10 * kdissR_cw
   with kdissR_cw = 0.9314
108. R_ccw10diss: R_ccw10 => R_ccw9
   rate = R_ccw10 * 10 * kdissR_cc
   with kdissR_cc = 0.9314
109. R_cw11diss: R_cw11 => R_cw10
   rate = R_cw11 * 11 * kdissR_cw
   with kdissR_cw = 0.9314
110. R_ccw11diss: R_ccw11 => R_ccw10
   rate = R_ccw11 * 11 * kdissR_cc
   with kdissR_cc = 0.9314
111. R_cw12diss: R_cw12 => R_cw11
   rate = R_cw12 * 12 * kdissR_cw
   with kdissR_cw = 0.9314
112. R_ccw12diss: R_ccw12 => R_ccw11
   rate = R_ccw12 * 12 * kdissR_cc
   with kdissR_cc = 0.9314
113. R_cw13diss: R_cw13 => R_cw12
   rate = R_cw13 * 13 * kdissR_cw
   with kdissR_cw = 0.9314
114. R_ccw13diss: R_ccw13 => R_ccw12
   rate = R_ccw13 * 13 * kdissR_cc
   with kdissR_cc = 0.9314
115. R_cw14diss: R_cw14 => R_cw13
   rate = R_cw14 * 14 * kdissR_cw
   with kdissR_cw = 0.9314
116. R_ccw14diss: R_ccw14 => R_ccw13
   rate = R_ccw14 * 14 * kdissR_cc
   with kdissR_cc = 0.9314
117. R_cw15diss: R_cw15 => R_cw14
   rate = R_cw15 * 15 * kdissR_cw
   with kdissR_cw = 0.9314
118. R_ccw15diss: R_ccw15 => R_ccw14
   rate = R_ccw15 * 15 * kdissR_cc
   with kdissR_cc = 0.9314
119. R_cw16diss: R_cw16 => R_cw15
   rate = R_cw16 * 16 * kdissR_cw
   with kdissR_cw = 0.9314
120. R_ccw16diss: R_ccw16 => R_ccw15
   rate = R_ccw16 * 16 * kdissR_cc
   with kdissR_cc = 0.9314
121. R_cw17diss: R_cw17 => R_cw16
   rate = R_cw17 * 17 * kdissR_cw
   with kdissR_cw = 0.9314
122. R_ccw17diss: R_ccw17 => R_ccw16
   rate = R_ccw17 * 17 * kdissR_cc
   with kdissR_cc = 0.9314
123. R_cw18diss: R_cw18 => R_cw17
   rate = R_cw18 * 18 * kdissR_cw
   with kdissR_cw = 0.9314
124. R_ccw18diss: R_ccw18 => R_ccw17
   rate = R_ccw18 * 18 * kdissR_cc
   with kdissR_cc = 0.9314
125. R_cw19diss: R_cw19 => R_cw18
   rate = R_cw19 * 19 * kdissR_cw
   with kdissR_cw = 0.9314
126. R_ccw19diss: R_ccw19 => R_ccw18
   rate = R_ccw19 * 19 * kdissR_cc
   with kdissR_cc = 0.9314
127. R_cw20diss: R_cw20 => R_cw19
   rate = R_cw20 * 20 * kdissR_cw
   with kdissR_cw = 0.9314
128. R_ccw20diss: R_ccw20 => R_ccw19
   rate = R_ccw20 * 20 * kdissR_cc
   with kdissR_cc = 0.9314
129. R_cw21diss: R_cw21 => R_cw20
   rate = R_cw21 * 21 * kdissR_cw
   with kdissR_cw = 0.9314
130. R_ccw21diss: R_ccw21 => R_ccw20
   rate = R_ccw21 * 21 * kdissR_cc
   with kdissR_cc = 0.9314
131. R_cw22diss: R_cw22 => R_cw21
   rate = R_cw22 * 22 * kdissR_cw
   with kdissR_cw = 0.9314
132. R_ccw22diss: R_ccw22 => R_ccw21
   rate = R_ccw22 * 22 * kdissR_cc
   with kdissR_cc = 0.9314
133. R_cw23diss: R_cw23 => R_cw22
   rate = R_cw23 * 23 * kdissR_cw
   with kdissR_cw = 0.9314
134. R_ccw23diss: R_ccw23 => R_ccw22
   rate = R_ccw23 * 23 * kdissR_cc
   with kdissR_cc = 0.9314
135. R_cw24diss: R_cw24 => R_cw23
   rate = R_cw24 * 24 * kdissR_cw
   with kdissR_cw = 0.9314
136. R_ccw24diss: R_ccw24 => R_ccw23
   rate = R_ccw24 * 24 * kdissR_cc
   with kdissR_cc = 0.9314
137. R_cw25diss: R_cw25 => R_cw24
   rate = R_cw25 * 25 * kdissR_cw
   with kdissR_cw = 0.9314
138. R_ccw25diss: R_ccw25 => R_ccw24
   rate = R_ccw25 * 25 * kdissR_cc
   with kdissR_cc = 0.9314
139. R_cw26diss: R_cw26 => R_cw25
   rate = R_cw26 * 26 * kdissR_cw
   with kdissR_cw = 0.9314
140. R_ccw26diss: R_ccw26 => R_ccw25
   rate = R_ccw26 * 26 * kdissR_cc
   with kdissR_cc = 0.9314
141. R_cw27diss: R_cw27 => R_cw26
   rate = R_cw27 * 27 * kdissR_cw
   with kdissR_cw = 0.9314
142. R_ccw27diss: R_ccw27 => R_ccw26
   rate = R_ccw27 * 27 * kdissR_cc
   with kdissR_cc = 0.9314
143. R_cw28diss: R_cw28 => R_cw27
   rate = R_cw28 * 28 * kdissR_cw
   with kdissR_cw = 0.9314
144. R_ccw28diss: R_ccw28 => R_ccw27
   rate = R_ccw28 * 28 * kdissR_cc
   with kdissR_cc = 0.9314
145. R_cw29diss: R_cw29 => R_cw28
   rate = R_cw29 * 29 * kdissR_cw
   with kdissR_cw = 0.9314
146. R_ccw29diss: R_ccw29 => R_ccw28
   rate = R_ccw29 * 29 * kdissR_cc
   with kdissR_cc = 0.9314
147. R_cw30diss: R_cw30 => R_cw29
   rate = R_cw30 * 30 * kdissR_cw
   with kdissR_cw = 0.9314
148. R_ccw30diss: R_ccw30 => R_ccw29
   rate = R_ccw30 * 30 * kdissR_cc
   with kdissR_cc = 0.9314
149. R_cw31diss: R_cw31 => R_cw30
   rate = R_cw31 * 31 * kdissR_cw
   with kdissR_cw = 0.9314
150. R_ccw31diss: R_ccw31 => R_ccw30
   rate = R_ccw31 * 31 * kdissR_cc
   with kdissR_cc = 0.9314
151. R_cw32diss: R_cw32 => R_cw31
   rate = R_cw32 * 32 * kdissR_cw
   with kdissR_cw = 0.9314
152. R_ccw32diss: R_ccw32 => R_ccw31
   rate = R_ccw32 * 32 * kdissR_cc
   with kdissR_cc = 0.9314
153. R_cw33diss: R_cw33 => R_cw32
   rate = R_cw33 * 33 * kdissR_cw
   with kdissR_cw = 0.9314
154. R_ccw33diss: R_ccw33 => R_ccw32
   rate = R_ccw33 * 33 * kdissR_cc
   with kdissR_cc = 0.9314
155. R_cw34diss: R_cw34 => R_cw33
   rate = R_cw34 * 34 * kdissR_cw
   with kdissR_cw = 0.9314
156. R_ccw34diss: R_ccw34 => R_ccw33
   rate = R_ccw34 * 34 * kdissR_cc
   with kdissR_cc = 0.9314
157. R_cw35diss: R_cw35 => R_cw34
   rate = R_cw35 * 35 * kdissR_cw
   with kdissR_cw = 0.9314
158. R_ccw35diss: R_ccw35 => R_ccw34
   rate = R_ccw35 * 35 * kdissR_cc
   with kdissR_cc = 0.9314
159. R_cw36diss: R_cw36 => R_cw35
   rate = R_cw36 * 36 * kdissR_cw
   with kdissR_cw = 0.9314
160. R_ccw36diss: R_ccw36 => R_ccw35
   rate = R_ccw36 * 36 * kdissR_cc
   with kdissR_cc = 0.9314
161. R_cw37diss: R_cw37 => R_cw36
   rate = R_cw37 * 37 * kdissR_cw
   with kdissR_cw = 0.9314
162. R_ccw37diss: R_ccw37 => R_ccw36
   rate = R_ccw37 * 37 * kdissR_cc
   with kdissR_cc = 0.9314
163. R_cw38diss: R_cw38 => R_cw37
   rate = R_cw38 * 38 * kdissR_cw
   with kdissR_cw = 0.9314
164. R_ccw38diss: R_ccw38 => R_ccw37
   rate = R_ccw38 * 38 * kdissR_cc
   with kdissR_cc = 0.9314
165. R_cw39diss: R_cw39 => R_cw38
   rate = R_cw39 * 39 * kdissR_cw
   with kdissR_cw = 0.9314
166. R_ccw39diss: R_ccw39 => R_ccw38
   rate = R_ccw39 * 39 * kdissR_cc
   with kdissR_cc = 0.9314
167. R_cw40diss: R_cw40 => R_cw39
   rate = R_cw40 * 40 * kdissR_cw
   with kdissR_cw = 0.9314
168. R_ccw40diss: R_ccw40 => R_ccw39
   rate = R_ccw40 * 40 * kdissR_cc
   with kdissR_cc = 0.9314
169. R_cw41diss: R_cw41 => R_cw40
   rate = R_cw41 * 41 * kdissR_cw
   with kdissR_cw = 0.9314
170. R_ccw41diss: R_ccw41 => R_ccw40
   rate = R_ccw41 * 41 * kdissR_cc
   with kdissR_cc = 0.9314
171. R_cw42diss: R_cw42 => R_cw41
   rate = R_cw42 * 42 * kdissR_cw
   with kdissR_cw = 0.9314
172. R_ccw42diss: R_ccw42 => R_ccw41
   rate = R_ccw42 * 42 * kdissR_cc
   with kdissR_cc = 0.9314
173. R_cw43diss: R_cw43 => R_cw42
   rate = R_cw43 * 43 * kdissR_cw
   with kdissR_cw = 0.9314
174. R_ccw43diss: R_ccw43 => R_ccw42
   rate = R_ccw43 * 43 * kdissR_cc
   with kdissR_cc = 0.9314
175. R_cw44diss: R_cw44 => R_cw43
   rate = R_cw44 * 44 * kdissR_cw
   with kdissR_cw = 0.9314
176. R_ccw44diss: R_ccw44 => R_ccw43
   rate = R_ccw44 * 44 * kdissR_cc
   with kdissR_cc = 0.9314
177. R_cw0toC_cw0: R_cw0 => C_cw0
   rate = R_cw0 * k10_cw * exp(0 * R_cw)
   with k10_cw = 810000, R_cw = 0.6
178. R_ccw0toC_ccw0: R_ccw0 => C_ccw0
   rate = R_ccw0 * k10_cc * exp(0 * R_cc)
   with k10_cc = 810000, R_cc = 0.6
179. R_cw1toC_cw1: R_cw1 => C_cw1
   rate = R_cw1 * k10_cw * exp((-1) * R_cw)
   with k10_cw = 810000, R_cw = 0.6
180. R_ccw1toC_ccw1: R_ccw1 => C_ccw1
   rate = R_ccw1 * k10_cc * exp((-1) * R_cc)
   with k10_cc = 810000, R_cc = 0.6
181. R_cw2toC_cw2: R_cw2 => C_cw2
   rate = R_cw2 * k10_cw * exp((-2) * R_cw)
   with k10_cw = 810000, R_cw = 0.6
182. R_ccw2toC_ccw2: R_ccw2 => C_ccw2
   rate = R_ccw2 * k10_cc * exp((-2) * R_cc)
   with k10_cc = 810000, R_cc = 0.6
183. R_cw3toC_cw3: R_cw3 => C_cw3
   rate = R_cw3 * k10_cw * exp((-3) * R_cw)
   with k10_cw = 810000, R_cw = 0.6
184. R_ccw3toC_ccw3: R_ccw3 => C_ccw3
   rate = R_ccw3 * k10_cc * exp((-3) * R_cc)
   with k10_cc = 810000, R_cc = 0.6
185. R_cw4toC_cw4: R_cw4 => C_cw4
   rate = R_cw4 * k10_cw * exp((-4) * R_cw)
   with k10_cw = 810000, R_cw = 0.6
186. R_ccw4toC_ccw4: R_ccw4 => C_ccw4
   rate = R_ccw4 * k10_cc * exp((-4) * R_cc)
   with k10_cc = 810000, R_cc = 0.6
187. R_cw5toC_cw5: R_cw5 => C_cw5
   rate = R_cw5 * k10_cw * exp((-5) * R_cw)
   with k10_cw = 810000, R_cw = 0.6
188. R_ccw5toC_ccw5: R_ccw5 => C_ccw5
   rate = R_ccw5 * k10_cc * exp((-5) * R_cc)
   with k10_cc = 810000, R_cc = 0.6
189. R_cw6toC_cw6: R_cw6 => C_cw6
   rate = R_cw6 * k10_cw * exp((-6) * R_cw)
   with k10_cw = 810000, R_cw = 0.6
190. R_ccw6toC_ccw6: R_ccw6 => C_ccw6
   rate = R_ccw6 * k10_cc * exp((-6) * R_cc)
   with k10_cc = 810000, R_cc = 0.6
191. R_cw7toC_cw7: R_cw7 => C_cw7
   rate = R_cw7 * k10_cw * exp((-7) * R_cw)
   with k10_cw = 810000, R_cw = 0.6
192. R_ccw7toC_ccw7: R_ccw7 => C_ccw7
   rate = R_ccw7 * k10_cc * exp((-7) * R_cc)
   with k10_cc = 810000, R_cc = 0.6
193. R_cw8toC_cw8: R_cw8 => C_cw8
   rate = R_cw8 * k10_cw * exp((-8) * R_cw)
   with k10_cw = 810000, R_cw = 0.6
194. R_ccw8toC_ccw8: R_ccw8 => C_ccw8
   rate = R_ccw8 * k10_cc * exp((-8) * R_cc)
   with k10_cc = 810000, R_cc = 0.6
195. R_cw9toC_cw9: R_cw9 => C_cw9
   rate = R_cw9 * k10_cw * exp((-9) * R_cw)
   with k10_cw = 810000, R_cw = 0.6
196. R_ccw9toC_ccw9: R_ccw9 => C_ccw9
   rate = R_ccw9 * k10_cc * exp((-9) * R_cc)
   with k10_cc = 810000, R_cc = 0.6
197. R_cw10toC_cw10: R_cw10 => C_cw10
   rate = R_cw10 * k10_cw * exp((-10) * R_cw)
   with k10_cw = 810000, R_cw = 0.6
198. R_ccw10toC_ccw10: R_ccw10 => C_ccw10
   rate = R_ccw10 * k10_cc * exp((-10) * R_cc)
   with k10_cc = 810000, R_cc = 0.6
199. R_cw11toC_cw11: R_cw11 => C_cw11
   rate = R_cw11 * k10_cw * exp((-11) * R_cw)
   with k10_cw = 810000, R_cw = 0.6
200. R_ccw11toC_ccw11: R_ccw11 => C_ccw11
   rate = R_ccw11 * k10_cc * exp((-11) * R_cc)
   with k10_cc = 810000, R_cc = 0.6
201. R_cw12toC_cw12: R_cw12 => C_cw12
   rate = R_cw12 * k10_cw * exp((-12) * R_cw)
   with k10_cw = 810000, R_cw = 0.6
202. R_ccw12toC_ccw12: R_ccw12 => C_ccw12
   rate = R_ccw12 * k10_cc * exp((-12) * R_cc)
   with k10_cc = 810000, R_cc = 0.6
203. R_cw13toC_cw13: R_cw13 => C_cw13
   rate = R_cw13 * k10_cw * exp((-13) * R_cw)
   with k10_cw = 810000, R_cw = 0.6
204. R_ccw13toC_ccw13: R_ccw13 => C_ccw13
   rate = R_ccw13 * k10_cc * exp((-13) * R_cc)
   with k10_cc = 810000, R_cc = 0.6
205. R_cw14toC_cw14: R_cw14 => C_cw14
   rate = R_cw14 * k10_cw * exp((-14) * R_cw)
   with k10_cw = 810000, R_cw = 0.6
206. R_ccw14toC_ccw14: R_ccw14 => C_ccw14
   rate = R_ccw14 * k10_cc * exp((-14) * R_cc)
   with k10_cc = 810000, R_cc = 0.6
207. R_cw15toC_cw15: R_cw15 => C_cw15
   rate = R_cw15 * k10_cw * exp((-15) * R_cw)
   with k10_cw = 810000, R_cw = 0.6
208. R_ccw15toC_ccw15: R_ccw15 => C_ccw15
   rate = R_ccw15 * k10_cc * exp((-15) * R_cc)
   with k10_cc = 810000, R_cc = 0.6
209. R_cw16toC_cw16: R_cw16 => C_cw16
   rate = R_cw16 * k10_cw * exp((-16) * R_cw)
   with k10_cw = 810000, R_cw = 0.6
210. R_ccw16toC_ccw16: R_ccw16 => C_ccw16
   rate = R_ccw16 * k10_cc * exp((-16) * R_cc)
   with k10_cc = 810000, R_cc = 0.6
211. R_cw17toC_cw17: R_cw17 => C_cw17
   rate = R_cw17 * k10_cw * exp((-17) * R_cw)
   with k10_cw = 810000, R_cw = 0.6
212. R_ccw17toC_ccw17: R_ccw17 => C_ccw17
   rate = R_ccw17 * k10_cc * exp((-17) * R_cc)
   with k10_cc = 810000, R_cc = 0.6
213. R_cw18toC_cw18: R_cw18 => C_cw18
   rate = R_cw18 * k10_cw * exp((-18) * R_cw)
   with k10_cw = 810000, R_cw = 0.6
214. R_ccw18toC_ccw18: R_ccw18 => C_ccw18
   rate = R_ccw18 * k10_cc * exp((-18) * R_cc)
   with k10_cc = 810000, R_cc = 0.6
215. R_cw19toC_cw19: R_cw19 => C_cw19
   rate = R_cw19 * k10_cw * exp((-19) * R_cw)
   with k10_cw = 810000, R_cw = 0.6
216. R_ccw19toC_ccw19: R_ccw19 => C_ccw19
   rate = R_ccw19 * k10_cc * exp((-19) * R_cc)
   with k10_cc = 810000, R_cc = 0.6
217. R_cw20toC_cw20: R_cw20 => C_cw20
   rate = R_cw20 * k10_cw * exp((-20) * R_cw)
   with k10_cw = 810000, R_cw = 0.6
218. R_ccw20toC_ccw20: R_ccw20 => C_ccw20
   rate = R_ccw20 * k10_cc * exp((-20) * R_cc)
   with k10_cc = 810000, R_cc = 0.6
219. R_cw21toC_cw21: R_cw21 => C_cw21
   rate = R_cw21 * k10_cw * exp((-21) * R_cw)
   with k10_cw = 810000, R_cw = 0.6
220. R_ccw21toC_ccw21: R_ccw21 => C_ccw21
   rate = R_ccw21 * k10_cc * exp((-21) * R_cc)
   with k10_cc = 810000, R_cc = 0.6
221. R_cw22toC_cw22: R_cw22 => C_cw22
   rate = R_cw22 * k10_cw * exp((-22) * R_cw)
   with k10_cw = 810000, R_cw = 0.6
222. R_ccw22toC_ccw22: R_ccw22 => C_ccw22
   rate = R_ccw22 * k10_cc * exp((-22) * R_cc)
   with k10_cc = 810000, R_cc = 0.6
223. R_cw23toC_cw23: R_cw23 => C_cw23
   rate = R_cw23 * k10_cw * exp((-23) * R_cw)
   with k10_cw = 810000, R_cw = 0.6
224. R_ccw23toC_ccw23: R_ccw23 => C_ccw23
   rate = R_ccw23 * k10_cc * exp((-23) * R_cc)
   with k10_cc = 810000, R_cc = 0.6
225. R_cw24toC_cw24: R_cw24 => C_cw24
   rate = R_cw24 * k10_cw * exp((-24) * R_cw)
   with k10_cw = 810000, R_cw = 0.6
226. R_ccw24toC_ccw24: R_ccw24 => C_ccw24
   rate = R_ccw24 * k10_cc * exp((-24) * R_cc)
   with k10_cc = 810000, R_cc = 0.6
227. R_cw25toC_cw25: R_cw25 => C_cw25
   rate = R_cw25 * k10_cw * exp((-25) * R_cw)
   with k10_cw = 810000, R_cw = 0.6
228. R_ccw25toC_ccw25: R_ccw25 => C_ccw25
   rate = R_ccw25 * k10_cc * exp((-25) * R_cc)
   with k10_cc = 810000, R_cc = 0.6
229. R_cw26toC_cw26: R_cw26 => C_cw26
   rate = R_cw26 * k10_cw * exp((-26) * R_cw)
   with k10_cw = 810000, R_cw = 0.6
230. R_ccw26toC_ccw26: R_ccw26 => C_ccw26
   rate = R_ccw26 * k10_cc * exp((-26) * R_cc)
   with k10_cc = 810000, R_cc = 0.6
231. R_cw27toC_cw27: R_cw27 => C_cw27
   rate = R_cw27 * k10_cw * exp((-27) * R_cw)
   with k10_cw = 810000, R_cw = 0.6
232. R_ccw27toC_ccw27: R_ccw27 => C_ccw27
   rate = R_ccw27 * k10_cc * exp((-27) * R_cc)
   with k10_cc = 810000, R_cc = 0.6
233. R_cw28toC_cw28: R_cw28 => C_cw28
   rate = R_cw28 * k10_cw * exp((-28) * R_cw)
   with k10_cw = 810000, R_cw = 0.6
234. R_ccw28toC_ccw28: R_ccw28 => C_ccw28
   rate = R_ccw28 * k10_cc * exp((-28) * R_cc)
   with k10_cc = 810000, R_cc = 0.6
235. R_cw29toC_cw29: R_cw29 => C_cw29
   rate = R_cw29 * k10_cw * exp((-29) * R_cw)
   with k10_cw = 810000, R_cw = 0.6
236. R_ccw29toC_ccw29: R_ccw29 => C_ccw29
   rate = R_ccw29 * k10_cc * exp((-29) * R_cc)
   with k10_cc = 810000, R_cc = 0.6
237. R_cw30toC_cw30: R_cw30 => C_cw30
   rate = R_cw30 * k10_cw * exp((-30) * R_cw)
   with k10_cw = 810000, R_cw = 0.6
238. R_ccw30toC_ccw30: R_ccw30 => C_ccw30
   rate = R_ccw30 * k10_cc * exp((-30) * R_cc)
   with k10_cc = 810000, R_cc = 0.6
239. R_cw31toC_cw31: R_cw31 => C_cw31
   rate = R_cw31 * k10_cw * exp((-31) * R_cw)
   with k10_cw = 810000, R_cw = 0.6
240. R_ccw31toC_ccw31: R_ccw31 => C_ccw31
   rate = R_ccw31 * k10_cc * exp((-31) * R_cc)
   with k10_cc = 810000, R_cc = 0.6
241. R_cw32toC_cw32: R_cw32 => C_cw32
   rate = R_cw32 * k10_cw * exp((-32) * R_cw)
   with k10_cw = 810000, R_cw = 0.6
242. R_ccw32toC_ccw32: R_ccw32 => C_ccw32
   rate = R_ccw32 * k10_cc * exp((-32) * R_cc)
   with k10_cc = 810000, R_cc = 0.6
243. R_cw33toC_cw33: R_cw33 => C_cw33
   rate = R_cw33 * k10_cw * exp((-33) * R_cw)
   with k10_cw = 810000, R_cw = 0.6
244. R_ccw33toC_ccw33: R_ccw33 => C_ccw33
   rate = R_ccw33 * k10_cc * exp((-33) * R_cc)
   with k10_cc = 810000, R_cc = 0.6
245. R_cw34toC_cw34: R_cw34 => C_cw34
   rate = R_cw34 * k10_cw * exp((-34) * R_cw)
   with k10_cw = 810000, R_cw = 0.6
246. R_ccw34toC_ccw34: R_ccw34 => C_ccw34
   rate = R_ccw34 * k10_cc * exp((-34) * R_cc)
   with k10_cc = 810000, R_cc = 0.6
247. R_cw35toC_cw35: R_cw35 => C_cw35
   rate = R_cw35 * k10_cw * exp((-35) * R_cw)
   with k10_cw = 810000, R_cw = 0.6